microRNA: mmu-miR-505-5p
Species: Mus musculus
Database: miRTarBase
Content: experimentally tested microRNA to target interactions; genes are those of the organism named

Weak evidence from HITS-CLIP, PMID 19536157 (1):
- Madd (MAP-kinase activating death domain)

Weak evidence from HITS-CLIP, PMID 21258322 (8):
Epb42, Gon7, Lrch3, Lsm11, Tyk2, Moap1, Iws1, Clptm1

Weak evidence from HITS-CLIP, PMID 23142080 (1):
Gid4
